Functional roles, each with the reactions it catalyses.

NADH peroxidase (EC 1.11.1.1)
  rxn00066: NADH + H2O2 + H+ => 2 H2O + NAD
Glycerophosphoryl diester phosphodiesterase (EC 3.1.4.46)
  rxn00758: H2O + Glycerophosphocholine => H+ + Glycerol-3-phosphate + Choline
  rxn01073: H2O + Glycerophosphoethanolamine => H+ + Glycerol-3-phosphate + Aminoethanol
  rxn08669: H2O + Glycerophosphoglycerol => H+ + Glycerol-3-phosphate + Glycerol
Glycerophosphoryl diester phosphodiesterase, periplasmic (EC 3.1.4.46)
  rxn00758: H2O + Glycerophosphocholine => H+ + Glycerol-3-phosphate + Choline
  rxn01073: H2O + Glycerophosphoethanolamine => H+ + Glycerol-3-phosphate + Aminoethanol
  rxn08669: H2O + Glycerophosphoglycerol => H+ + Glycerol-3-phosphate + Glycerol
Glycerol-3-phosphate dehydrogenase [NAD(P)+] (EC 1.1.1.94)
  rxn00611: NAD + Glycerol-3-phosphate <=> NADH + H+ + Glycerone-phosphate
  rxn00612: NADP + Glycerol-3-phosphate <=> NADPH + H+ + Glycerone-phosphate
Aerobic glycerol-3-phosphate dehydrogenase (EC 1.1.5.3)
  rxn00616: Glycerone-phosphate + FADH2 => FAD + Glycerol-3-phosphate
  rxn08556: Glycerol-3-phosphate + Ubiquinone-8 => Glycerone-phosphate + Ubiquinol-8
  rxn08557: Glycerol-3-phosphate + Menaquinone 8 <=> Glycerone-phosphate + Menaquinol 8
  rxn08558: Glycerol-3-phosphate + 2-Demethylmenaquinone 8 <=> Glycerone-phosphate + 2-Demethylmenaquinol 8
Anaerobic glycerol-3-phosphate dehydrogenase subunit A (EC 1.1.5.3)
  rxn00616: Glycerone-phosphate + FADH2 => FAD + Glycerol-3-phosphate
  rxn08556: Glycerol-3-phosphate + Ubiquinone-8 => Glycerone-phosphate + Ubiquinol-8
  rxn08557: Glycerol-3-phosphate + Menaquinone 8 <=> Glycerone-phosphate + Menaquinol 8
  rxn08558: Glycerol-3-phosphate + 2-Demethylmenaquinone 8 <=> Glycerone-phosphate + 2-Demethylmenaquinol 8
Anaerobic glycerol-3-phosphate dehydrogenase subunit B (EC 1.1.5.3)
  rxn00616: Glycerone-phosphate + FADH2 => FAD + Glycerol-3-phosphate
  rxn08556: Glycerol-3-phosphate + Ubiquinone-8 => Glycerone-phosphate + Ubiquinol-8
  rxn08557: Glycerol-3-phosphate + Menaquinone 8 <=> Glycerone-phosphate + Menaquinol 8
  rxn08558: Glycerol-3-phosphate + 2-Demethylmenaquinone 8 <=> Glycerone-phosphate + 2-Demethylmenaquinol 8
Alpha-glycerophosphate oxidase (EC 1.1.3.21)
  rxn00614: O2 + Glycerol-3-phosphate => H2O2 + Glycerone-phosphate
Thiosulfate sulfurtransferase GlpE (EC 2.8.1.1)
  rxn01416: HCN + H2S2O3 => H+ + Sulfite + Thiocyanate
Glycerol kinase (EC 2.7.1.30)
  rxn00615: ATP + Glycerol <=> ADP + H+ + Glycerol-3-phosphate
Glycerol-3-phosphate ABC transporter, ATP-binding protein UgpC (TC 3.A.1.1.3)
  rxn05158: H2O [inside] + ATP [inside] + Glycerol-3-phosphate [outside] => ADP [inside] + Phosphate [inside] + H+ [inside] + Glycerol-3-phosphate [inside]
Glycerol-3-phosphate ABC transporter, periplasmic glycerol-3-phosphate-binding protein (TC 3.A.1.1.3)
  rxn05158: H2O [inside] + ATP [inside] + Glycerol-3-phosphate [outside] => ADP [inside] + Phosphate [inside] + H+ [inside] + Glycerol-3-phosphate [inside]
Glycerol-3-phosphate ABC transporter, permease protein UgpA (TC 3.A.1.1.3)
  rxn05158: H2O [inside] + ATP [inside] + Glycerol-3-phosphate [outside] => ADP [inside] + Phosphate [inside] + H+ [inside] + Glycerol-3-phosphate [inside]
Glycerol-3-phosphate ABC transporter, permease protein UgpE (TC 3.A.1.1.3)
  rxn05158: H2O [inside] + ATP [inside] + Glycerol-3-phosphate [outside] => ADP [inside] + Phosphate [inside] + H+ [inside] + Glycerol-3-phosphate [inside]
Glycerol-3-phosphate transporter
  rxn05578: H+ [outside] + Glycerol-3-phosphate [outside] <=> H+ [inside] + Glycerol-3-phosphate [inside]
Glycerol dehydrogenase (EC 1.1.1.6)
  rxn00762: NAD + Glycerol <=> NADH + H+ + Glycerone
Glycerol uptake facilitator protein
  rxn05581: Glycerol [inside] <=> Glycerol [outside]

Name of this SEED subsystem: Glycerol and Glycerol-3-phosphate Uptake and Utilization
Class: Carbohydrates > Sugar alcohols